Curated chemical-gene interactions, Comparative Toxicogenomics Database
Organism: Homo sapiens

The compound results in decreased activity of protein:
- CFTR (PMID 15131065)
- SLC12A2 (PMID 29959396)

The compound affects the expression of mRNA:
- HLA-G (PMID 25811541)

The compound results in increased expression of protein:
- REN (PMID 16635047)

The compound results in increased secretion of protein:
- REN (PMID 7040495)

Interactions in context:
- ABCC4 protein results in increased transport of the compound (PMID 17939016)
- the compound inhibits the reaction [F2RL1 protein results in increased transport of Chlorides] (PMID 11804840)
- [the compound co-treated with trandolapril] results in increased expression of REN protein (PMID 16635047)
- Indomethacin inhibits the reaction [the compound results in increased activity of REN protein] (PMID 6756707)
- Probenecid inhibits the reaction [the compound results in increased secretion of REN protein] (PMID 7040495)
- the compound inhibits the reaction [SLC12A2 protein results in increased uptake of Rubidium] (PMID 29959396)
- SLC17A3 gene SNP affects the transport of the compound (PMID 21282933)
- the compound inhibits the reaction [SLC22A11 protein affects the transport of estrone sulfate] (PMID 10660625)
- the compound inhibits the reaction [SLC22A7 protein results in increased transport of Tetracycline] (PMID 15901346)
- SLC22A7 protein results in increased transport of the compound (PMID 15901346)
- the compound inhibits the reaction [SLC22A8 protein affects the transport of estrone sulfate] (PMID 11306713)

Effects on cell and tissue processes:
- the compound inhibits the reaction [F2 protein results in increased cell population proliferation], in Skin, Fibroblasts (PMID 2071675)
- the compound inhibits the reaction [IGF1 protein results in increased cell population proliferation], in Skin, Fibroblasts (PMID 2071675)
- the compound inhibits the reaction [Tetradecanoylphorbol Acetate results in increased cell population proliferation], in Skin, Fibroblasts (PMID 2071675)
- the compound inhibits the reaction [TNF protein results in increased cell population proliferation], in Skin, Fibroblasts (PMID 2071675)
- the compound inhibits the reaction [Sodium Chloride deficiency results in increased monoatomic ion transport], in Erythrocytes, Cells, Cultured (PMID 3826359)
- the compound results in increased positive regulation of urine volume, in Urine (PMID 16635047, 793779, 8845538)
- the compound metabolite results in increased protein modification process, in Microsomes, Liver (PMID 26528891)
- the compound affects regulation of blood pressure, in Arteries (PMID 3304383)
- the compound results in increased regulation of heart rate, in Heart (PMID 16635047)
- Air Pollutants, Occupational promotes the reaction [the compound results in decreased transepithelial transport], in Lung, Epithelial Cells, Cells, Cultured (PMID 28411035)
- [the compound co-treated with Air Pollutants, Occupational] results in decreased transepithelial transport, in Lung, Epithelial Cells, Cells, Cultured (PMID 28411035)
- [the compound co-treated with Particulate Matter] results in decreased transepithelial transport, in Lung, Epithelial Cells, Cells, Cultured (PMID 28411035)
- Particulate Matter promotes the reaction [the compound results in decreased transepithelial transport], in Lung, Epithelial Cells, Cells, Cultured (PMID 28411035)

Compound: Bumetanide (MeSH D002034)
